RPS6KB1 (ribosomal protein S6 kinase B1)
Homo sapiens, PhosphoSitePlus regulatory sites

Protein type: EC 2.7.11.1; KINASE; Kinase, protein; Protein kinase, AGC; Protein kinase, Ser/Thr (non-receptor); Translation
UniProt: P23443

Modified sites with a known effect (16):
- T229 phosphorylation: HDGTVTHtFCGTIEY | domain Pkinase | function: enzymatic activity, induced | PMID 18326039
- T252 phosphorylation: HDGTVTHtFCGTIEY | domain Pkinase | function: molecular association, regulation; protein conformation; phosphorylation; enzymatic activity, induced | process: translation, altered; cell growth, inhibited; translation, inhibited | protein binding: ELF4 (disrupted); ELF3 (induced) | PMID 11684675; 12970779; 19864428; 21561857; 21986499; 7489717; 7545671; 9218810; 9445476
- S371 phosphorylation: TRQTPVDsPDDSTLS | domain Pkinase_C | process: carcinogenesis, induced; cell motility, induced; cell growth, induced; apoptosis, inhibited; signaling pathway regulation | note: PI3K/Akt/mTOR signaling pathway | PMID 31974627
- T389 phosphorylation: NQVFLGFtYVAPSVL | domain Pkinase_C | function: phosphorylation; enzymatic activity, induced | process: carcinogenesis, induced; signaling pathway regulation | note: reduces sensitivity to sunitinib; mTOR pathway; induces S6 phosphorylation | PMID 18326039; 24486585; 25936802; 37078777
- S394 phosphorylation: TRQTPVDsPDDSTLS | domain Pkinase_C | function: activity, induced; protein conformation; enzymatic activity, induced | PMID 11914378; 17446865; 9271440
- T412 phosphorylation: NQVFLGFtYVAPSVL | domain Pkinase_C | function: activity, induced; molecular association, regulation; intracellular localization; phosphorylation; enzymatic activity, induced | process: cell cycle regulation; carcinogenesis, induced; cell motility, induced; signaling pathway regulation; cell growth, induced; translation, induced; carcinogenesis, inhibited; cell growth, inhibited; transcription, induced; transcription, altered; autophagy, induced; translation, altered; apoptosis, inhibited; cell adhesion, altered; autophagy, inhibited; translation, inhibited | protein binding: ELF4 (disrupted); ELF3 (induced) | PMID 11684675; 12036952; 12609989; 12807916; 12970779; 14660640; 15028555; 15304500; 17347671; 17446865; 17936702; 19079619; 20599721; 21394080; 21602892; 21734039; 21986499; 24396066; 24954509; 25738361; 31802035; 33219302; 33658337; 34336098; 34518212; 34546793; 34673774; 34737445; 35015571; 35077510; 35288456; 36357572; 36787291; 37507012; 38141761; 38191669; 7489717; 7545671; 9218810
- S424 phosphorylation: GSPRTPVsPVKFSPG | function: protein conformation | PMID 30612880
- S427 phosphorylation: ESVKEKFsFEPKIRS | function: enzymatic activity, induced | PMID 7489717; 7545671
- S429 phosphorylation: PVSPVKFsPGDFWGR | function: protein conformation | PMID 30612880
- S434 phosphorylation: SFEPKIRsPRRFIGS | function: enzymatic activity, induced | PMID 7545671
- S441 phosphorylation: SPRRFIGsPRTPVSP | function: enzymatic activity, induced | PMID 7545671
- T444 phosphorylation: RFIGSPRtPVSPVKF | function: activity, induced; molecular association, regulation; enzymatic activity, induced | process: cell cycle regulation; carcinogenesis, induced; cell growth, induced; cell adhesion, altered; signaling pathway regulation | protein binding: Tau iso8 (effect not reported) | note: PI3K/mTOR/p70S6K pathway | PMID 12759354; 15028555; 15051500; 15304500; 16364302; 21893193; 35077510; 7545671
- S447 phosphorylation: GSPRTPVsPVKFSPG | function: activity, induced; molecular association, regulation; enzymatic activity, induced | process: cell cycle regulation; cell adhesion, altered | protein binding: Tau iso8 (effect not reported) | PMID 12759354; 15028555; 15051500; 15304500; 16364302; 35077510; 7545671
- K484 acetylation: QPNSGPYkKQAFPMI | function: molecular association, regulation; enzymatic activity, inhibited; phosphorylation | process: transcription, inhibited | protein binding: Raptor (disrupted) | note: inhibits mesangial cell hypertrophy and expression of fibronectin and collagen I ; Sirt1,2 deacetylate p70S6K  which enhances T389 phosphorylation and it's kinase activity | PMID 24652283; 31028173
- K485 acetylation: PNSGPYKkQAFPMIS | function: molecular association, regulation; enzymatic activity, inhibited; phosphorylation | process: transcription, inhibited | protein binding: Raptor (disrupted) | note: inhibits mesangial cell hypertrophy and expression of fibronectin and collagen I ; Sirt1,2 deacetylate p70S6K  which enhances T389 phosphorylation and it's kinase activity | PMID 24652283; 31028173
- K493 acetylation: QAFPMISkRPEHLRM | function: molecular association, regulation; enzymatic activity, inhibited; phosphorylation | process: transcription, inhibited | protein binding: Raptor (disrupted) | note: inhibits mesangial cell hypertrophy and expression of fibronectin and collagen I ; Sirt1,2 deacetylate p70S6K  which enhances T389 phosphorylation and it's kinase activity | PMID 24652283; 31028173
